Spart (MGI:MGI:2139806)
Organism: Mus musculus
Type: Gene Ontology causal activity model

Annotated activities:
- Spart acts causally upstream of or within cytokinesis (occurs in chondrocyte) [mutant phenotype: PMID 22619377]
- Spart acts causally upstream of or within lipid droplet organization (occurs in adipose tissue; occurs in adipocyte) [mutant phenotype: PMID 22619377]
- Spart acts causally upstream of or within negative regulation of collateral sprouting in absence of injury [genetic interaction: PMID 22619377]
- Spart acts causally upstream of or within cytokinesis (occurs in fibroblast) [mutant phenotype: PMID 22619377]
- Spart acts causally upstream of or within neuromuscular process [mutant phenotype: PMID 22619377]
- Spart acts causally upstream of or within negative regulation of BMP signaling pathway [mutant phenotype: PMID 22619377]
- Spart acts causally upstream of or within adipose tissue development (results in development of adipose tissue) [mutant phenotype: PMID 22619377]
- Spart acts causally upstream of or within regulation of mitochondrial membrane potential [sequence orthology: GO_REF:0000008]
- Spart has protein binding [physical interaction: PMID 21707618]
Other statements:
- CNS neuron (sensu Vertebrata)
- Spart (located in lipid droplet) [direct assay: PMID 21707618]
- Spart (located in mitochondrial outer membrane) [sequence orthology: GO_REF:0000008]
- Spart (located in synapse (part of retina; part of neuron)) [direct assay: PMID 21707618]